Text mining of the figure suggests these Homo sapiens genes: TLR2, MYD88, TLR4, IL33, ST2, BAMBI

Caption: Different types of signaling pathways involved in the pathogenesis of Clonorchis sinensis infection: The interaction between the parasite and its host results in the activation of several signaling pathways. The activation of TLR2 and TLR4 in macrophages by C. sinensis ESPs leads via ERK1/2 and MyD88, respectively, to the activation of NF-κB. The transcription leads to the production of pro-inflammatory cytokines (IL-1β, IL-6, and TNF-α). The activation of the TLR4 of cholangiocytes also leads to the production of the pro-inflammatory cytokines (IL-1β, IL-6, and TNF-α) via the MyD88 and NF-κB signaling pathways. Another signaling pathway involves the TGF-β1 receptor in hepatic stellate cells. In this signaling pathway, the activation of TGF-β1 R by C. sinensis ESPs leads to the activation of Smad2/3 followed by transcription with an increase in cell growth and survival. In hepatic stellate cells, the activation of TLR4 also leads to the activation of NF-κB and Smad2/3 with an increase in cell growth and survival.
Paper: Molecular Mechanisms of Clonorchis sinensis-Host Interactions and Implications for Vaccine Development. Stephane Koda, et al. Front Cell Dev Biol. 2021;9:781768. PMC8804234, F3
Pathway figure: Molecular Mechanisms of Clonorchis sinensis-Host Interactions and Implications for Vaccine Development
